PD 142893
Rattus norvegicus, Comparative Toxicogenomics Database, MeSH C076213

Interactions in context:
- PD 142893 inhibits the reaction [EDN1 protein results in decreased secretion of NPY protein] (PMID 12234805)
